Reaction: beta-fenchene = (1S,2S,4R)-endo-fenchol
Not balanced or not checked.
Compounds:
- beta-fenchene (MNXM13293; metacycM:CPD-12223), C12H20, charge 0, SMILES C=C1C2CC(C(C)(C)C2)C1(C)C
- (1S,2S,4R)-endo-fenchol (MNXM1371317; chebi:15405), C10H18O, charge 0, SMILES CC1(C)[C@@H]2CC[C@@](C)(C2)[C@@H]1O

The same reaction in each source database:
- ModelSEED: Fenchyl alcohol = beta-fenchene

Names: RXN-11274.c

Source identifiers: ModelSEED rxn21597
MetaNetX MNXR196591
